UMP biosynthesis via salvage pathway in Staphylococcus aureus (strain JH1)

Class: Pyrimidine metabolism

Sub-pathway: UMP from uracil
Step 1 of 1: Uracil phosphoribosyltransferase, gene upp (SaurJH1_2186), UniProt A6U3J7, EC 2.4.2.9
  UMP + diphosphate = 5-phospho-alpha-D-ribose 1-diphosphate + uracil [RHEA:13017]
  Cofactors: Mg(2+)
  Regulation: Allosterically activated by GTP.
  Evidence for the pathway: by sequence model

Sub-pathway: UMP from uridine
Step 1 of 1: Uridine kinase, gene udk (SaurJH1_1702), UniProt A6U280, EC 2.7.1.48
  uridine + ATP = UMP + ADP + H(+) [RHEA:16825]
  cytidine + ATP = CMP + ADP + H(+) [RHEA:24674]
  Location: Cytoplasm
  Evidence for the pathway: by sequence model
